# Paeonilactone C
KEGG compound C17456

[Properties]
- Formula: C17H18O6
- Exact mass: 318.1103
- Mol weight: 318.32

[Cross-references]
- PubChem: 96023805
- ChEBI: 81102
- KNApSAcK: C00010957 C00024024
- J-GLOBAL: J181.250E
